IolR - Micrococcineae
Micrococcineae, RegPrecise 3

Biological process: Inositol utilization
Regulator family: LacI
Regulator type: Transcription factor
Regulation mode: repressor
Genomes: Arthrobacter aurescens TC1 (10 genes); Arthrobacter chlorophenolicus A6 (7 genes)
Most common sites: ATTTTGTAGCGCTACAATTT, AAATTGTAGCGCTACAAAAT, TTCATGGAGCGCTCCAAATG, TGTTTGGAGCGCTCCATAAA, TTTATGGAGCGCTCCAAACA, TTATTGGAGCGCTCCATAAT

Regulated gene orthologs, most conserved first:
- iolR (Transcriptional regulator for inositol utilization, LacI family): 2 of 2 genomes (AAur_1987, Achl_0116)
- inoC (Predicted inositol ABC transport system, sugar-binding protein): 2 of 2 genomes (AAur_1988, Achl_0113)
- inoB (Predicted inositol ABC transport system, permease protein): 2 of 2 genomes (AAur_1989, Achl_0114)
- iolG4 (putative myo-inositol 2-dehydrogenase): 2 of 2 genomes (AAur_1986, Achl_0117)
- iolE (Inosose dehydratase (EC 4.2.1.44)): 2 of 2 genomes (AAur_1985, Achl_0119)
- iolG5 (putative myo-inositol 2-dehydrogenase): 2 of 2 genomes (AAur_1984, Achl_0112)
- iolG1 (putative myo-inositol 2-dehydrogenase): 1 of 2 genomes (AAur_1992)
- iolG2 (putative myo-inositol 2-dehydrogenase): 1 of 2 genomes (AAur_1993)
- iolG3 (putative myo-inositol 2-dehydrogenase): 1 of 2 genomes (AAur_1994)
